A compound

Properties:
* Formula: C6H8N2O3
* Exact mass: 156.0535
* Mol weight: 156.14

Reactions:
* Imidazol-5-yl-pyruvate + NADH + H+ <=> this compound + NAD+ (R04876)

Pathways:
* Histidine metabolism (map00340)
* Metabolic pathways (map01100)

Name of this compound: Imidazole lactate
KEGG compound C05568
Also called: Imidazole lactic acid; 2-Hydroxy-3-(1H-imidazol-5-yl)-propanoic acid

Cross-references:
* PubChem: 7894
* ChEBI: 24773 27487
* J-GLOBAL: J1.107.342E
